Reaction: 2-oxobutanoate + NH4(+) + L-selenocysteine = L-selenocystathionine + H2O
Mass and charge balanced.
Compounds:
- 2-oxobutanoate (MNXM159; chebi:16763), C4H5O3, charge -1, SMILES CCC(=O)C(=O)[O-]
- NH4(+) (MNXM729302; chebi:28938), H4N, charge 1, SMILES [H][N+]([H])([H])[H]
- L-selenocysteine (MNXM732923; chebi:57843), C3H7NO2Se, charge 0, SMILES [NH3+][C@@H](C[SeH])C(=O)[O-]
- L-selenocystathionine (MNXM731932; chebi:62226), C7H14N2O4Se, charge 0, SMILES [NH3+][C@@H](CC[Se]C[C@H]([NH3+])C(=O)[O-])C(=O)[O-]
- H2O (WATER; mnx:WATER), H2O, charge 0, SMILES [H]O[H]

The same reaction in each source database:
- BiGG: 2-Oxobutanoate + Ammonium + Selenocysteine = H2O H2O + Selenocystathionine
- KEGG: L-Selenocystathionine + H2O <=> L-Selenocysteine + Ammonia + 2-Oxobutanoate
- Rhea: L-selenocystathionine + H2O = L-selenocysteine + 2-oxobutanoate + NH4(+)
- ModelSEED: H2O + Selenocystathionine = NH3 + 2-Oxobutyrate + Selenocysteine
- VMH: Water + Selenocystathionine => Ammonium + 2-Oxobutanoate + selenocysteine

Names: Selanocystathionine g-lyase; selenocystathionine lysteine-lyase (deaminating); Selenocystathionine Lysteine-lyase (deaminating); R04930; cystathionine gamma-lyase
EC numbers: 4.4.1.1 (cystathionine gamma-lyase)
Source identifiers: BiGG SELCYSTGL, KEGG R04930, Rhea 31151, ModelSEED rxn03374, VMH SELCYSTGL
MetaNetX MNXR104315
